Relations of Homo sapiens BICRAL in Comparative Toxicogenomics Database, through Pathway Commons
Pathway Commons computed the links between genes from records about chemicals. Many just mean that two genes share a chemical or a treatment in the cited papers.

BICRAL has its expression controlled by INS [PMID 28628672]; NOG [PMID 27188386].
BICRAL has its state changed by AQP7 [PMID 11972053, 32406909]; AQP9 [PMID 11972053, 19341753, 32406909]; AS3MT [PMID 28537708, 32406909]; CTSL [PMID 23968587, 32406909]; CXCL8 [PMID 25435355, 28238931]; GSTO1 [PMID 16930657, 32406909]; HSPA1A [PMID 25435355, 31730894]; PNP [PMID 12928150, 19248796, 32406909]; SLCO1B1 [PMID 16479312, 32406909].
BICRAL is affected by 3-isobutyl-1-methyl-7H-xanthine [PMID 28628672]; Arsenic [PMID 21291286]; FR900359 [PMID 37730182]; Resveratrol [PMID 23557933]; aflatoxin B1 [PMID 30157460]; aristolochic acid A [PMID 33212167]; arsenite(3-) [PMID 32406909]; atrazine [PMID 22378314]; benzo[a]pyrene [PMID 21632981, 25435355, 26238291, 30157460]; benzo[e]pyrene [PMID 30157460]; bisphenol A [PMID 31601247]; bisphenol F [PMID 28628672]; butanal [PMID 26079696]; caffeine [PMID 35688186]; carbamazepine [PMID 25979313]; cisplatin [PMID 27594783]; dexamethasone [PMID 28628672]; dicrotophos [PMID 28302478]; dorsomorphin [PMID 27188386]; fulvestrant [PMID 31601247]; indometacin [PMID 28628672]; iron dichloride [PMID 35984750]; leflunomide [PMID 28988120]; methapyrilene [PMID 30157460]; paracetamol [PMID 22230336, 33387578].
BICRAL is affected by phenylmercury acetate [PMID 26272509, 27188386]; silicon dioxide [PMID 25351596]; sunitinib [PMID 31533062]; valproic acid [PMID 23179753, 26272509, 27188386, 28001369, 29154799].
BICRAL is in a complex with G3BP1.